ERP44 (Homo sapiens): relations recorded in Comparative Toxicogenomics Database
This database curates links between chemicals and genes. Its gene-to-gene pairs are inferred by rule, often only because both genes are linked to the same chemical, so the cited papers may not show a direct effect.

ERP44 has its expression controlled by NOG [PMID 27188386].
ERP44 has its state changed by OGA.
ERP44 is affected by 17beta-hydroxy-17-methylestra-4,9,11-trien-3-one [PMID 17152098]; 17beta-hydroxy-5alpha-androstan-3-one [PMID 29581250]; 4,4'-sulfonyldiphenol [PMID 31945527, 34186270]; Bisphenol B [PMID 34186270]; CGP 52608 [PMID 28238834]; Copper [PMID 20971185]; Cuprizon [PMID 34122009]; L-BMAA [PMID 29098664]; L-serine [PMID 29098664]; Lactic Acid [PMID 30851411]; aflatoxin B1 [PMID 21641981, 27153756]; all-trans-retinoic acid [PMID 33167477]; aristolochic acid A [PMID 33212167]; bisphenol A [PMID 37567409]; bisphenol F [PMID 34186270]; cadmium atom [PMID 21120746]; clozapine [PMID 34122009]; cyclosporin A [PMID 19770486, 20106945, 21632981, 25270620, 25562108, 27989131]; dorsomorphin [PMID 27188386]; entinostat [PMID 26272509, 27188386]; enzyme inhibitor [PMID 23301498]; gold molecular entity [PMID 34973136]; ivermectin [PMID 32959892]; methylmercury chloride [PMID 28001369]; ochratoxin A [PMID 29098329].
ERP44 is affected by ozone [PMID 35430440]; rotenone [PMID 29955902]; silicon dioxide [PMID 25351596]; sodium arsenite [PMID 28595984, 34032870]; thapsigargin [PMID 22378314]; tunicamycin [PMID 17127020, 22378314]; valproic acid [PMID 23179753, 25979313, 28001369, 29154799].
ERP44 is in a complex with RORA.